Regulated entity: IL5RA
Type: protein
Organism: Homo sapiens
Identifier: Q01344
Protein name: Interleukin-5 receptor subunit alpha

Curated causal relations that act on it:
1. IL5 (Interleukin-5) up-regulates IL5RA by binding.
  Evidence (PMID 8567620; in vitro): Single chain and wt il5 also had similar binding affinity for soluble il5 receptor alpha chain, the specificity subunit of the il5 receptor, as measured kinetically with an optical biosensor.
2. LYN (Tyrosine-protein kinase Lyn) up-regulates the activity of IL5RA by phosphorylation.
  Evidence (PMID 29029406; Homo sapiens): Lyn activate and expand IL-5RA intracellular signaling through FIP1L1-PDGFRA/JAK2/Lyn/Akt network complex, provoking eosinophils proliferation and exaggerated activation manifested as CEL. We further delineated that Lyn can induce IL-5RA tyrosine phosphorylation and physically associate with IL-5RA in F/P expressing cells.